Caption: The metabolism of lipids, specifically triglycerides, produces glycerol and occurs via triacylglycerol lipase (TAGL). Reducing equivalents required in the production of glycerol can be produced via the pentose phosphate pathway (PPP), involving the enzymes 6-phosphoglucolactonase (6-PGL) and glucose-6-phosphate dehydrogenase (G6PDH). The enzyme citrate synthase (CS) is involved in the citric acid cycle (CAC) and gluconeogenic enzymes include phosphoenolpyruvate carboxykinase (PEPCK) and fructose-1,6-bisphosphatase (FBP). Pyruvate kinase (PK) is an enzyme present within the lower-half of glycolysis. The following substrates are involved in the above processes: glucose-1-phosphate (G1P), glucose-6-phosphate (G6P), β-glucose-6-phosphate (β-G6P), glucono-1,5-lactone 6-phosphate (G-1,5-6P), fructose-6-phosphate (F6P), fructose-1,6-bisphosphtate (F16P), dihydroxyacetone phosphate (DHAP), glycerol-3-phosphate (G3P), glyceraldehyde-3-phosphate (GAP), glyceraldehyde (GA), phosphoenolpyruvate (PEP) and oxaloacetate (OAA).
Paper: Seasonal shifts in accumulation of glycerol biosynthetic gene transcripts in mountain pine beetle, Dendroctonus ponderosae Hopkins (Coleoptera: Curculionidae), larvae. Jordie D. Fraser, et al. PeerJ. 2017;5:e3284. PMC5472040, F1
Pathway figure: Seasonal shifts in accumulation of glycerol biosynthetic gene transcripts in mountain pine beetle, Dendroctonus ponderosae Hopkins (Coleoptera: Curculionidae), larvae
